PSMC3 (Homo sapiens): relations recorded in Comparative Toxicogenomics Database
Pathway Commons computed the links between genes from records about chemicals. Many just mean that two genes share a chemical or a treatment in the cited papers.

PSMC3 has its expression controlled by PPARA [PMID 19710929].
PSMC3 has its state changed by ABCC1 [PMID 12018890, 23052202, 26598702]; AQP9 [PMID 15336539, 16968895, 19100828, 23563754, 25953102, 26598702]; CSF3 [PMID 22940758, 26598702]; SLC2A1 [PMID 17064664, 26598702].
PSMC3 is affected by 14-Deoxy-11,12-didehydroandrographolide [PMID 22101062]; 17beta-estradiol [PMID 19167446]; 17beta-hydroxy-17-methylestra-4,9,11-trien-3-one [PMID 17152098]; 2-amino-14,16-dimethyloctadecan-3-ol [PMID 32044396]; 4,4'-sulfonyldiphenol [PMID 31945527]; Arsenic Trioxide [PMID 26598702, 29633893]; Bisphenol B [PMID 34186270]; Enterolactone [PMID 19167446]; FR900359 [PMID 37730182]; L-ascorbic acid [PMID 16443354]; Lactic Acid [PMID 30851411]; N-benzyloxycarbonyl-L-leucyl-L-leucyl-L-leucinal [PMID 31806706]; Resveratrol [PMID 19167446, 23557933]; all-trans-retinoic acid [PMID 16443354, 33167477]; atrazine [PMID 22378314]; benzatropine [PMID 34122009]; benzo[a]pyrene [PMID 24464499, 27901495]; bisphenol A [PMID 29275510, 30816183, 33296240, 34186270, 34947998]; cadmium dichloride [PMID 12160620]; caffeine [PMID 31195006]; cisplatin [PMID 27594783]; clozapine [PMID 34122009]; cobalt dichloride [PMID 19376846]; coumarin [PMID 35688186]; coumestrol [PMID 19167446].
PSMC3 is affected by cyclosporin A [PMID 20106945, 27989131]; doxorubicin [PMID 29803840]; hydrogen peroxide [PMID 12419474]; ivermectin [PMID 32959892]; lead(0) [PMID 28903495]; ozone [PMID 23033980]; perfluorooctanoic acid [PMID 22609092]; phenethyl isothiocyanate; pirinixic acid [PMID 19710929]; sodium arsenite [PMID 29361514, 34032870]; sunitinib [PMID 31533062]; temozolomide [PMID 31758290]; urethane [PMID 28818685].